MNXR202419: reaction in the MetaNetX namespace

Reaction: 2 reduced [adrenodoxin] (MNXM1091352) + 11-deoxycortisol (MNXM728289) + O2 (MNXM735438) = 2 oxidized [adrenodoxin] (MNXM1091353) + 18-hydroxy-11-deoxycortisol (MNXM1379417) + H2O (WATER)
Not balanced or not checked.

The same reaction in each source database:
- Rhea 76163: 11-deoxycortisol + 2 reduced [adrenodoxin] + O2 + 2 H(+) = 18-hydroxy-11-deoxycortisol + 2 oxidized [adrenodoxin] + H2O
